Organism: Mesomycoplasma hyopneumoniae (strain J / ATCC 25934 / NCTC 10110) (Mycoplasma hyopneumoniae)

Sub-pathway: D-glyceraldehyde 3-phosphate and glycerone phosphate from D-glucose
Step 2 of 4: Glucose-6-phosphate isomerase, gene pgi (MHJ_0532), UniProt Q4A9F3, EC 5.3.1.9
  alpha-D-glucose 6-phosphate = beta-D-fructose 6-phosphate [RHEA:11816]
  Location: Cytoplasm
  Evidence for the pathway: by sequence model
Step 3 of 4: ATP-dependent 6-phosphofructokinase, gene pfkA (MHJ_0107), UniProt Q4AAM2, EC 2.7.1.11
  beta-D-fructose 6-phosphate + ATP = beta-D-fructose 1,6-bisphosphate + ADP + H(+) [RHEA:16109]
  Cofactors: Mg(2+)
  Regulation: Allosterically activated by ADP and other diphosphonucleosides, and allosterically inhibited by phosphoenolpyruvate.
  Location: Cytoplasm
  Evidence for the pathway: by sequence model

Sub-pathway: D-glyceraldehyde 3-phosphate from glycerone phosphate
Step 1 of 1: Triosephosphate isomerase, gene tpiA (MHJ_0099), UniProt Q4AAM8, EC 5.3.1.1
  D-glyceraldehyde 3-phosphate = dihydroxyacetone phosphate [RHEA:18585]
  Location: Cytoplasm
  Evidence for the pathway: by sequence model

Sub-pathway: pyruvate from D-glyceraldehyde 3-phosphate
Step 3 of 5: 2,3-bisphosphoglycerate-independent phosphoglycerate mutase, gene gpmI (MHJ_0595), UniProt Q4A992, EC 5.4.2.12
  (2R)-2-phosphoglycerate = (2R)-3-phosphoglycerate [RHEA:15901]
  Cofactors: Mn(2+)
  Evidence for the pathway: by sequence model
Step 4 of 5: Enolase, gene eno (MHJ_0242), UniProt Q4AA88, EC 4.2.1.11
  (2R)-2-phosphoglycerate = phosphoenolpyruvate + H2O [RHEA:10164]
  Cofactors: Mg(2+)
  Location: Cytoplasm. Secreted. Cell surface
  Evidence for the pathway: by sequence model

Pathway: glycolysis (carbohydrate degradation) in Mesomycoplasma hyopneumoniae (strain J / ATCC 25934 / NCTC 10110) (Mycoplasma hyopneumoniae).
